Organism: Saccharomyces cerevisiae (strain ATCC 204508 / S288c) (Baker's yeast)

Sub-pathway: 2-amino-4-hydroxy-6-hydroxymethyl-7,8-dihydropteridine diphosphate from 7,8-dihydroneopterin triphosphate
Step 3 of 4: Folic acid synthesis protein FOL1, gene FOL1 (YNL256W), UniProt P53848, EC 4.1.2.25, 2.7.6.3, 2.5.1.15
  7,8-dihydroneopterin = 6-hydroxymethyl-7,8-dihydropterin + glycolaldehyde [RHEA:10540] PMID:15169867
  6-hydroxymethyl-7,8-dihydropterin + ATP = (7,8-dihydropterin-6-yl)methyl diphosphate + AMP + H(+) [RHEA:11412] PMID:15169867
  (7,8-dihydropterin-6-yl)methyl diphosphate + 4-aminobenzoate = 7,8-dihydropteroate + diphosphate [RHEA:19949] PMID:15169867
  Cofactors: Mg(2+)
  Location: Mitochondrion membrane
Step 4 of 4: Folic acid synthesis protein FOL1, gene FOL1 (YNL256W), UniProt P53848, EC 4.1.2.25, 2.7.6.3, 2.5.1.15
  7,8-dihydroneopterin = 6-hydroxymethyl-7,8-dihydropterin + glycolaldehyde [RHEA:10540] PMID:15169867
  6-hydroxymethyl-7,8-dihydropterin + ATP = (7,8-dihydropterin-6-yl)methyl diphosphate + AMP + H(+) [RHEA:11412] PMID:15169867
  (7,8-dihydropterin-6-yl)methyl diphosphate + 4-aminobenzoate = 7,8-dihydropteroate + diphosphate [RHEA:19949] PMID:15169867
  Cofactors: Mg(2+)
  Location: Mitochondrion membrane
  Function: Catalyzes three sequential steps of tetrahydrofolate biosynthesis.

Sub-pathway: 4-aminobenzoate from chorismate
Step 1 of 2: Aminodeoxychorismate synthase, gene ABZ1 (YNR033W), UniProt P37254, EC 2.6.1.85
  chorismate + L-glutamine = 4-amino-4-deoxychorismate + L-glutamate [RHEA:11672] PMID:8346682
  Location: Cytoplasm
  Evidence for the pathway: experimental (PMID:8346682)
Step 2 of 2: Aminodeoxychorismate lyase, gene ABZ2 (YMR289W), UniProt Q03266, EC 4.1.3.38
  4-amino-4-deoxychorismate = 4-aminobenzoate + pyruvate + H(+) [RHEA:16201]
  Cofactors: pyridoxal 5'-phosphate
  Location: Cytoplasm

Sub-pathway: 7,8-dihydrofolate from 2-amino-4-hydroxy-6-hydroxymethyl-7,8-dihydropteridine diphosphate and 4-aminobenzoate
Step 1 of 2: Folic acid synthesis protein FOL1, gene FOL1 (YNL256W), UniProt P53848, EC 4.1.2.25, 2.7.6.3, 2.5.1.15
  7,8-dihydroneopterin = 6-hydroxymethyl-7,8-dihydropterin + glycolaldehyde [RHEA:10540] PMID:15169867
  6-hydroxymethyl-7,8-dihydropterin + ATP = (7,8-dihydropterin-6-yl)methyl diphosphate + AMP + H(+) [RHEA:11412] PMID:15169867
  (7,8-dihydropterin-6-yl)methyl diphosphate + 4-aminobenzoate = 7,8-dihydropteroate + diphosphate [RHEA:19949] PMID:15169867
  Cofactors: Mg(2+)
  Location: Mitochondrion membrane
  Function: Catalyzes three sequential steps of tetrahydrofolate biosynthesis.

Sub-pathway: 5,6,7,8-tetrahydrofolate from 7,8-dihydrofolate
Step 1 of 1: Dihydrofolate reductase, gene DFR1 (YOR236W), UniProt P07807, EC 1.5.1.3
  (6S)-5,6,7,8-tetrahydrofolate + NADP(+) = 7,8-dihydrofolate + NADPH + H(+) [RHEA:15009]
  Function: Key enzyme in folate metabolism. Catalyzes an essential reaction for de novo glycine and purine synthesis, and for DNA precursor synthesis (By similarity).

Pathway: tetrahydrofolate biosynthesis (cofactor biosynthesis) in Saccharomyces cerevisiae (strain ATCC 204508 / S288c) (Baker's yeast).
